L-lysine biosynthesis via DAP pathway: steps and enzymes across species

Class: Amino-acid biosynthesis. Curated in 785 organisms.

Sub-pathway: (S)-tetrahydrodipicolinate from L-aspartate
Step 1 of 4:
- Aspartokinase (EC 2.7.2.4), 23 proteins: L-aspartate + ATP = 4-phospho-L-aspartate + ADP
- Bifunctional aspartokinase/homoserine dehydrogenase (EC 2.7.2.4, 1.1.1.3), 4 proteins: L-homoserine + NADP(+) = L-aspartate 4-semialdehyde + NADPH + H(+); L-homoserine + NAD(+) = L-aspartate 4-semialdehyde + NADH + H(+); L-aspartate + ATP = 4-phospho-L-aspartate + ADP
- Bifunctional aspartokinase/homoserine dehydrogenase 1 (EC 2.7.2.4, 1.1.1.3), 2 proteins: L-homoserine + NADP(+) = L-aspartate 4-semialdehyde + NADPH + H(+); L-homoserine + NAD(+) = L-aspartate 4-semialdehyde + NADH + H(+); L-aspartate + ATP = 4-phospho-L-aspartate + ADP
- Bifunctional aspartokinase/homoserine dehydrogenase 1, chloroplastic (EC 2.7.2.4, 1.1.1.3), 2 proteins: L-homoserine + NADP(+) = L-aspartate 4-semialdehyde + NADPH + H(+); L-homoserine + NAD(+) = L-aspartate 4-semialdehyde + NADH + H(+); L-aspartate + ATP = 4-phospho-L-aspartate + ADP
- Bifunctional aspartokinase/homoserine dehydrogenase 2, chloroplastic (EC 2.7.2.4, 1.1.1.3), 2 proteins: L-homoserine + NADP(+) = L-aspartate 4-semialdehyde + NADPH + H(+); L-homoserine + NAD(+) = L-aspartate 4-semialdehyde + NADH + H(+); L-aspartate + ATP = 4-phospho-L-aspartate + ADP
- Aspartate kinase (EC 2.7.2.4), 2 proteins: L-aspartate + ATP = 4-phospho-L-aspartate + ADP
- Lysine-sensitive aspartokinase 3 (EC 2.7.2.4), 1 protein: L-aspartate + ATP = 4-phospho-L-aspartate + ADP
- Bifunctional aspartokinase/homoserine dehydrogenase 2 (EC 2.7.2.4, 1.1.1.3), 1 protein: L-homoserine + NADP(+) = L-aspartate 4-semialdehyde + NADPH + H(+); L-homoserine + NAD(+) = L-aspartate 4-semialdehyde + NADH + H(+); L-aspartate + ATP = 4-phospho-L-aspartate + ADP
- Aspartokinase 1, chloroplastic (EC 2.7.2.4), 1 protein: L-aspartate + ATP = 4-phospho-L-aspartate + ADP
- Aspartokinase 2, chloroplastic (EC 2.7.2.4), 1 protein: L-aspartate + ATP = 4-phospho-L-aspartate + ADP
- Aspartokinase 3, chloroplastic (EC 2.7.2.4), 1 protein: L-aspartate + ATP = 4-phospho-L-aspartate + ADP
- Aspartokinase 1 (EC 2.7.2.4), 1 protein: L-aspartate + ATP = 4-phospho-L-aspartate + ADP
- Aspartokinase 2 (EC 2.7.2.4), 1 protein: L-aspartate + ATP = 4-phospho-L-aspartate + ADP
- Aspartokinase 3 (EC 2.7.2.4), 1 protein: L-aspartate + ATP = 4-phospho-L-aspartate + ADP
- Bifunctional aspartokinase/homoserine dehydrogenase, chloroplastic (EC 2.7.2.4, 1.1.1.3), 1 protein: L-homoserine + NADP(+) = L-aspartate 4-semialdehyde + NADPH + H(+); L-homoserine + NAD(+) = L-aspartate 4-semialdehyde + NADH + H(+); L-aspartate + ATP = 4-phospho-L-aspartate + ADP
- Aspartate kinase Ask_LysC (EC 2.7.2.4), 1 protein: L-aspartate + ATP = 4-phospho-L-aspartate + ADP
- Probable aspartokinase (EC 2.7.2.4), 1 protein: L-aspartate + ATP = 4-phospho-L-aspartate + ADP
Step 2 of 4:
- Aspartate-semialdehyde dehydrogenase (EC 1.2.1.11), 46 proteins: L-aspartate 4-semialdehyde + phosphate + NADP(+) = 4-phospho-L-aspartate + NADPH + H(+)
- Aspartate-semialdehyde dehydrogenase 1 (EC 1.2.1.11), 1 protein: L-aspartate 4-semialdehyde + phosphate + NADP(+) = 4-phospho-L-aspartate + NADPH + H(+)
- Aspartate-semialdehyde dehydrogenase 2 (EC 1.2.1.11), 1 protein: L-aspartate 4-semialdehyde + phosphate + NADP(+) = 4-phospho-L-aspartate + NADPH + H(+)
Step 3 of 4:
- 4-hydroxy-tetrahydrodipicolinate synthase (EC 4.3.3.7), 464 proteins: L-aspartate 4-semialdehyde + pyruvate = (2S,4S)-4-hydroxy-2,3,4,5-tetrahydrodipicolinate + H2O + H(+)
- 4-hydroxy-tetrahydrodipicolinate synthase, chloroplastic (EC 4.3.3.7), 4 proteins: L-aspartate 4-semialdehyde + pyruvate = (2S,4S)-4-hydroxy-2,3,4,5-tetrahydrodipicolinate + H2O + H(+)
- 4-hydroxy-tetrahydrodipicolinate synthase 1 (EC 4.3.3.7), 3 proteins: L-aspartate 4-semialdehyde + pyruvate = (2S,4S)-4-hydroxy-2,3,4,5-tetrahydrodipicolinate + H2O + H(+)
- 4-hydroxy-tetrahydrodipicolinate synthase 2 (EC 4.3.3.7), 3 proteins: L-aspartate 4-semialdehyde + pyruvate = (2S,4S)-4-hydroxy-2,3,4,5-tetrahydrodipicolinate + H2O + H(+)
- 4-hydroxy-tetrahydrodipicolinate synthase 1, chloroplastic (EC 4.3.3.7), 2 proteins: L-aspartate 4-semialdehyde + pyruvate = (2S,4S)-4-hydroxy-2,3,4,5-tetrahydrodipicolinate + H2O + H(+)
- 4-hydroxy-tetrahydrodipicolinate synthase 2, chloroplastic (EC 4.3.3.7), 2 proteins: L-aspartate 4-semialdehyde + pyruvate = (2S,4S)-4-hydroxy-2,3,4,5-tetrahydrodipicolinate + H2O + H(+)
Step 4 of 4:
- 4-hydroxy-tetrahydrodipicolinate reductase (EC 1.17.1.8), 558 proteins: (S)-2,3,4,5-tetrahydrodipicolinate + NAD(+) + H2O = (2S,4S)-4-hydroxy-2,3,4,5-tetrahydrodipicolinate + NADH + H(+); (S)-2,3,4,5-tetrahydrodipicolinate + NADP(+) + H2O = (2S,4S)-4-hydroxy-2,3,4,5-tetrahydrodipicolinate + NADPH + H(+)
- 4-hydroxy-tetrahydrodipicolinate reductase 1, chloroplastic (EC 1.17.1.8), 1 protein: (S)-2,3,4,5-tetrahydrodipicolinate + NAD(+) + H2O = (2S,4S)-4-hydroxy-2,3,4,5-tetrahydrodipicolinate + NADH + H(+); (S)-2,3,4,5-tetrahydrodipicolinate + NADP(+) + H2O = (2S,4S)-4-hydroxy-2,3,4,5-tetrahydrodipicolinate + NADPH + H(+)
- 4-hydroxy-tetrahydrodipicolinate reductase 2, chloroplastic (EC 1.17.1.8), 1 protein: (S)-2,3,4,5-tetrahydrodipicolinate + NAD(+) + H2O = (2S,4S)-4-hydroxy-2,3,4,5-tetrahydrodipicolinate + NADH + H(+); (S)-2,3,4,5-tetrahydrodipicolinate + NADP(+) + H2O = (2S,4S)-4-hydroxy-2,3,4,5-tetrahydrodipicolinate + NADPH + H(+)
- Probable 4-hydroxy-tetrahydrodipicolinate reductase 1, chloroplastic (EC 1.17.1.8), 1 protein: (S)-2,3,4,5-tetrahydrodipicolinate + NAD(+) + H2O = (2S,4S)-4-hydroxy-2,3,4,5-tetrahydrodipicolinate + NADH + H(+); (S)-2,3,4,5-tetrahydrodipicolinate + NADP(+) + H2O = (2S,4S)-4-hydroxy-2,3,4,5-tetrahydrodipicolinate + NADPH + H(+)
- Probable 4-hydroxy-tetrahydrodipicolinate reductase 2, chloroplastic (EC 1.17.1.8), 1 protein: (S)-2,3,4,5-tetrahydrodipicolinate + NAD(+) + H2O = (2S,4S)-4-hydroxy-2,3,4,5-tetrahydrodipicolinate + NADH + H(+); (S)-2,3,4,5-tetrahydrodipicolinate + NADP(+) + H2O = (2S,4S)-4-hydroxy-2,3,4,5-tetrahydrodipicolinate + NADPH + H(+)
- 4-hydroxy-tetrahydrodipicolinate reductase 1 (EC 1.17.1.8), 1 protein: (S)-2,3,4,5-tetrahydrodipicolinate + NAD(+) + H2O = (2S,4S)-4-hydroxy-2,3,4,5-tetrahydrodipicolinate + NADH + H(+); (S)-2,3,4,5-tetrahydrodipicolinate + NADP(+) + H2O = (2S,4S)-4-hydroxy-2,3,4,5-tetrahydrodipicolinate + NADPH + H(+)
- 4-hydroxy-tetrahydrodipicolinate reductase 2 (EC 1.17.1.8), 1 protein: (S)-2,3,4,5-tetrahydrodipicolinate + NAD(+) + H2O = (2S,4S)-4-hydroxy-2,3,4,5-tetrahydrodipicolinate + NADH + H(+); (S)-2,3,4,5-tetrahydrodipicolinate + NADP(+) + H2O = (2S,4S)-4-hydroxy-2,3,4,5-tetrahydrodipicolinate + NADPH + H(+)

Sub-pathway: DL-2,6-diaminopimelate from (S)-tetrahydrodipicolinate
Step 1 of 1:
- Meso-diaminopimelate D-dehydrogenase (EC 1.4.1.16), 5 proteins: meso-2,6-diaminopimelate + NADP(+) + H2O = (S)-2-amino-6-oxoheptanedioate + NH4(+) + NADPH + H(+)

Sub-pathway: LL-2,6-diaminopimelate from (S)-tetrahydrodipicolinate (acetylase route)
Step 1 of 3:
- 2,3,4,5-tetrahydropyridine-2,6-dicarboxylate N-acetyltransferase (EC 2.3.1.89), 125 proteins: (S)-2,3,4,5-tetrahydrodipicolinate + acetyl-CoA + H2O = L-2-acetamido-6-oxoheptanedioate + CoA
Step 2 of 3:
- Probable N-acetyl-LL-diaminopimelate aminotransferase (EC 2.6.1.-), 1 protein: N-acetyl-(2S,6S)-2,6-diaminopimelate + 2-oxoglutarate = L-2-acetamido-6-oxoheptanedioate + L-glutamate
Step 3 of 3:
- N-acetyldiaminopimelate deacetylase (EC 3.5.1.47), 74 proteins: N-acetyl-(2S,6S)-2,6-diaminopimelate + H2O = (2S,6S)-2,6-diaminopimelate + acetate

Sub-pathway: LL-2,6-diaminopimelate from (S)-tetrahydrodipicolinate (aminotransferase route)
Step 1 of 1:
- LL-diaminopimelate aminotransferase (EC 2.6.1.83), 96 proteins: (2S,6S)-2,6-diaminopimelate + 2-oxoglutarate = (S)-2,3,4,5-tetrahydrodipicolinate + L-glutamate + H2O + H(+)
- LL-diaminopimelate aminotransferase 1 (EC 2.6.1.83), 2 proteins: (2S,6S)-2,6-diaminopimelate + 2-oxoglutarate = (S)-2,3,4,5-tetrahydrodipicolinate + L-glutamate + H2O + H(+)
- LL-diaminopimelate aminotransferase 2 (EC 2.6.1.83), 2 proteins: (2S,6S)-2,6-diaminopimelate + 2-oxoglutarate = (S)-2,3,4,5-tetrahydrodipicolinate + L-glutamate + H2O + H(+)
- LL-diaminopimelate aminotransferase, chloroplastic (EC 2.6.1.83), 1 protein: (2S,6S)-2,6-diaminopimelate + 2-oxoglutarate = (S)-2,3,4,5-tetrahydrodipicolinate + L-glutamate + H2O + H(+)
- Probable LL-diaminopimelate aminotransferase, chloroplastic (EC 2.6.1.83), 1 protein: (2S,6S)-2,6-diaminopimelate + 2-oxoglutarate = (S)-2,3,4,5-tetrahydrodipicolinate + L-glutamate + H2O + H(+)

Sub-pathway: LL-2,6-diaminopimelate from (S)-tetrahydrodipicolinate (succinylase route)
Step 1 of 3:
- 2,3,4,5-tetrahydropyridine-2,6-dicarboxylate N-succinyltransferase (EC 2.3.1.117), 278 proteins: (S)-2,3,4,5-tetrahydrodipicolinate + succinyl-CoA + H2O = (S)-2-succinylamino-6-oxoheptanedioate + CoA
Step 2 of 3:
- Acetylornithine/succinyldiaminopimelate aminotransferase (EC 2.6.1.11, 2.6.1.17), 10 proteins: N(2)-acetyl-L-ornithine + 2-oxoglutarate = N-acetyl-L-glutamate 5-semialdehyde + L-glutamate; N-succinyl-(2S,6S)-2,6-diaminopimelate + 2-oxoglutarate = (S)-2-succinylamino-6-oxoheptanedioate + L-glutamate
- Probable N-succinyldiaminopimelate aminotransferase DapC (EC 2.6.1.17), 2 proteins: N-succinyl-(2S,6S)-2,6-diaminopimelate + 2-oxoglutarate = (S)-2-succinylamino-6-oxoheptanedioate + L-glutamate
Step 3 of 3:
- Succinyl-diaminopimelate desuccinylase (EC 3.5.1.18), 389 proteins: N-succinyl-(2S,6S)-2,6-diaminopimelate + H2O = (2S,6S)-2,6-diaminopimelate + succinate
- Succinyl-diaminopimelate desuccinylase 1 (EC 3.5.1.18), 3 proteins: N-succinyl-(2S,6S)-2,6-diaminopimelate + H2O = (2S,6S)-2,6-diaminopimelate + succinate
- Succinyl-diaminopimelate desuccinylase 2 (EC 3.5.1.18), 3 proteins: N-succinyl-(2S,6S)-2,6-diaminopimelate + H2O = (2S,6S)-2,6-diaminopimelate + succinate
- Putative succinyl-diaminopimelate desuccinylase DapE (EC 3.5.1.18), 2 proteins: N-succinyl-(2S,6S)-2,6-diaminopimelate + H2O = (2S,6S)-2,6-diaminopimelate + succinate

Sub-pathway: DL-2,6-diaminopimelate from LL-2,6-diaminopimelate
Step 1 of 1:
- Diaminopimelate epimerase (EC 5.1.1.7), 418 proteins: (2S,6S)-2,6-diaminopimelate = meso-2,6-diaminopimelate
- Diaminopimelate epimerase, chloroplastic (EC 5.1.1.7), 2 proteins: (2S,6S)-2,6-diaminopimelate = meso-2,6-diaminopimelate
- Diaminopimelate epimerase 1 (EC 5.1.1.7), 1 protein: (2S,6S)-2,6-diaminopimelate = meso-2,6-diaminopimelate
- Diaminopimelate epimerase 2 (EC 5.1.1.7), 1 protein: (2S,6S)-2,6-diaminopimelate = meso-2,6-diaminopimelate
- Putative diaminopimelate epimerase, chloroplastic (EC 5.1.1.7), 1 protein: (2S,6S)-2,6-diaminopimelate = meso-2,6-diaminopimelate

Sub-pathway: L-lysine from DL-2,6-diaminopimelate
Step 1 of 1:
- Diaminopimelate decarboxylase (EC 4.1.1.20), 39 proteins: meso-2,6-diaminopimelate + H(+) = L-lysine + CO2
- Diaminopimelate decarboxylase 1, chloroplastic (EC 4.1.1.20), 1 protein: meso-2,6-diaminopimelate + H(+) = L-lysine + CO2
- Diaminopimelate decarboxylase 2, chloroplastic (EC 4.1.1.20), 1 protein: meso-2,6-diaminopimelate + H(+) = L-lysine + CO2
- Probable diaminopimelate decarboxylase, chloroplastic (EC 4.1.1.20), 1 protein: meso-2,6-diaminopimelate + H(+) = L-lysine + CO2
